MIR520B (Homo sapiens): relations recorded in Comparative Toxicogenomics Database

MIR520B is affected by 17beta-estradiol [PMID 22113133]; chromium(6+) [PMID 35101437]; cyclosporin A [PMID 27989131].